Compound: Retinol-(cellular-retinol-binding-protein)
KEGG compound C17276

Properties
- Formula: C20H30O
- Exact mass: 286.2297
- Mol weight: 286.45

Reactions
- Phosphatidylcholine + Retinol-(cellular-retinol-binding-protein) <=> 2-Acyl-sn-glycero-3-phosphocholine + Retinyl-ester-(cellular-retinol-binding-protein) (R04514, EC 2.3.1.135)

Cross-references
- PubChem: 96023681
- ChEBI: 17336
- KNApSAcK: C00031437
- PDB-CCD: RTL[PDBj]
- J-GLOBAL: J1.417F
